Sulfur acceptor protein CsdE (csdE, b2811, UniProt P0AGF2)

Organism: Escherichia coli K-12 MG1655
General function: iron-sulfur cluster assembly
Specific function: Stimulates the cysteine desulfurase activity of CsdA. Contains a cysteine residue (Cys-61) that acts to accept sulfur liberated via the desulfurase activity of CsdA. May be able to transfer sulfur to TcdA/CsdL. Seems to support the function of TcdA in the generation of cyclic threonylcarbamoyladenosine at position 37 (ct(6)A37) in tRNAs that read codons beginning with adenine. Does not appear to participate in Fe/S biogenesis.

Gene Ontology
Function: iron-sulfur cluster assembly